# DHCR7, 7-dehydrocholesterol reductase (Homo sapiens)

Lipid-related gene in the LIPID MAPS Proteome Database (LMP002707). Gene ID 1717. UniProt Q9UBM7.

Synonyms: SLOS
Alternate names: 7-dehydrocholesterol reductase; 7-DHC reductase; sterol delta-7-reductase; putative sterol reductase SR-2; delta-7-dehydrocholesterol reductase
Map Location: 11q13.4
EC Number: 1.3.1.21
Summary: This gene encodes an enzyme that removes the C(7-8) double bond in the B ring of sterols and catalyzes the conversion of 7-dehydrocholesterol to cholesterol. This gene is ubiquitously expressed and its transmembrane protein localizes to the endoplasmic reticulum membrane and nuclear outer membrane. Mutations in this gene cause Smith-Lemli-Opitz syndrome (SLOS); a syndrome that is metabolically characterized by reduced serum cholesterol levels and elevated serum 7-dehydrocholesterol levels and phenotypically characterized by mental retardation, facial dysmorphism, syndactyly of second and third toes, and holoprosencephaly in severe cases to minimal physical abnormalities and near-normal intelligence in mild cases. Alternative splicing results in multiple transcript variants that encode the same protein.[provided by RefSeq, Aug 2009]
Catalytic Activity: Cholesterol + NADP(+) = cholesta-5,7-dien-3- beta-ol + NADPH.
Disease: Smith-Lemli-Opitz syndrome (SLOS) [MIM
Function: Production of cholesterol by reduction of C7-C8 double bond of 7-dehydrocholesterol (7-DHC).
Pathway: Steroid biosynthesis; cholesterol biosynthesis.
Similarity: Belongs to the ERG4/ERG24 family.
Subcellular Location: Endoplasmic reticulum membrane ; Multi-pass membrane protein .
Tissue Specificity: Most abundant in adrenal gland, liver, testis, and brain.
Reactome pathways: Activation of gene expression by SREBF (SREBP); Cholesterol biosynthesis
GO function: 7-dehydrocholesterol reductase activity (IDA)
GO process: blood vessel development (IEA); cell differentiation (IEA); cholesterol biosynthetic process (IMP); lung development (IEA); multicellular organism growth (IEA); post-embryonic development (IEA); regulation of cell proliferation (IEA); regulation of cholesterol biosynthetic process (IEA); small molecule metabolic process (TAS)
GO component: endoplasmic reticulum (IDA); endoplasmic reticulum membrane (TAS); integral component of membrane (IEA); membrane (IDA); nuclear outer membrane (IDA)
Domains: Ergosterol biosynthesis ERG4/ERG24; Sterol reductase, conserved site